BLOC1S5 (muted homolog (mouse))
Signalling relations curated in SPIKE. Organism: Homo sapiens.

- Interacts with: BLOC1S3 (Y2H) [PMID 17145710]; BLOC1S6 (Y2H) [PMID 17145710]; BLOC1S2 (Y2H) [PMID 17145710]; DTNBP1 (Y2H) [PMID 17145710]